Equation: D-threo-isocitrate + NAD(+) = 2-oxoglutarate + CO2 + NADH
Participants:
- D-threo-isocitrate [D-threo-isocitrate(3−)]: CHEBI:15562; formula C6H5O7, charge -3; SMILES O=C([O-])C[C@H](C(=O)[O-])[C@@H](O)C(=O)[O-]
- NAD(+) [NAD(1−)]: CHEBI:57540; formula C21H26N7O14P2, charge -1; SMILES NC(=O)c1ccc[n+]([C@@H]2O[C@H](COP(=O)([O-])OP(=O)([O-])OC[C@H]3O[C@@H](n4cnc5c(N)ncnc54)[C@H](O)[C@@H]3O)[C@@H](O)[C@H]2O)c1
- 2-oxoglutarate [2-oxoglutarate(2−)]: CHEBI:16810; formula C5H4O5, charge -2; SMILES O=C([O-])CCC(=O)C(=O)[O-]
- CO2 [carbon dioxide]: CHEBI:16526; formula CO2, charge 0; SMILES O=C=O
- NADH [NADH(2−)]: CHEBI:57945; formula C21H27N7O14P2, charge -2; SMILES NC(=O)C1=CN([C@@H]2O[C@H](COP(=O)([O-])OP(=O)([O-])OC[C@H]3O[C@@H](n4cnc5c(N)ncnc54)[C@H](O)[C@@H]3O)[C@@H](O)[C@H]2O)C=CC1
Reaction SMILES (left to right): O=C([O-])C[C@H](C(=O)[O-])[C@@H](O)C(=O)[O-].NC(=O)C1=CC=C[N+]([C@@H]2O[C@H](COP(=O)([O-])OP(=O)([O-])OC[C@H]3O[C@@H](N4C=NC5=C4N=CN=C5N)[C@H](O)[C@@H]3O)[C@@H](O)[C@H]2O)=C1>>O=C([O-])CCC(=O)C(=O)[O-].O=C=O.NC(=O)C1=CN([C@@H]2O[C@H](COP(=O)([O-])OP(=O)([O-])OC[C@H]3O[C@@H](N4C=NC5=C4N=CN=C5N)[C@H](O)[C@@H]3O)[C@@H](O)[C@H]2O)C=CC1
Status: approved, chemically balanced.

Enzymes curated in Swiss-Prot (28 proteins, 22 organisms):
- Bos taurus (Bovine): IDH3A (P41563; physiological direction left-to-right; experimental; PMID:7654189)
- Homo sapiens (Human): IDH3A (P50213; physiological direction left-to-right; experimental; PMID:28098230, PMID:28139779)
- Ostreococcus tauri (Marine green alga): IDH (A0A096P8D3; physiological direction left-to-right; experimental; PMID:25724193)
- Phaeodactylum tricornutum (strain CCAP 1055/1): IDH1 (B7G620; physiological direction left-to-right; experimental; PMID:32824636)
- Pyrococcus horikoshii (strain ATCC 700860 / DSM 12428 / JCM 9974 / NBRC 100139 / OT-3): PH1722 (O59394; physiological direction left-to-right; experimental; PMID:15845397)
- Schizosaccharomyces pombe (strain 972 / ATCC 24843) (Fission yeast): idh1 (O13696; experimental; PMID:10975257); idh2 (Q9USP8; curator inference; PMID:7903653)
- Sus scrofa (Pig): IDH3A (P56471; physiological direction left-to-right; experimental; PMID:2252888)
- Thermus thermophilus (strain ATCC BAA-163 / DSM 7039 / HB27): hicd (Q72IW9; physiological direction left-to-right; experimental; PMID:12427751, PMID:27601325)
- Ajellomyces capsulatus (Darling's disease fungus) (Histoplasma capsulatum): IDH1 (O13302)
- Arabidopsis thaliana (Mouse-ear cress): IDH6 (Q8LG77; physiological direction left-to-right; curator inference; PMID:16527867); IDH5 (Q945K7; curator inference; PMID:16527867)
- Caenorhabditis elegans: idhb-1 (Q93353); idha-1 (Q93714)
- Canis lupus familiaris (Dog) (Canis familiaris): IDH3A (P54836; physiological direction left-to-right; by similarity)
- Dictyostelium discoideum (Social amoeba): idhB (Q54B68); idhA (Q55BI2)
- Drosophila melanogaster (Fruit fly): Idh3a (Q9VWH4; physiological direction left-to-right; by similarity)
- Kluyveromyces lactis (strain ATCC 8585 / CBS 2359 / DSM 70799 / NBRC 1267 / NRRL Y-1140 / WM37) (Yeast) (Candida sphaerica): IDH1 (O94229); IDH2 (O94230)
- Macaca fascicularis (Crab-eating macaque) (Cynomolgus monkey): IDH3A (Q28480; physiological direction left-to-right; by similarity)
- Mesocricetus auratus (Golden hamster): IDH3A (P86225; physiological direction left-to-right; by similarity)
- Mus musculus (Mouse): Idh3a (Q9D6R2; physiological direction left-to-right; by similarity)
- Pongo abelii (Sumatran orangutan) (Pongo pygmaeus abelii): IDH3A (Q5R678; physiological direction left-to-right; by similarity)
- Rattus norvegicus (Rat): Idh3a (Q99NA5; physiological direction left-to-right; by similarity)
- Saccharomyces cerevisiae (strain ATCC 204508 / S288c) (Baker's yeast): IDH2 (P28241); IDH1 (P28834)
- Thermus thermophilus (strain ATCC 27634 / DSM 579 / HB8): hicd (Q5SIJ1; physiological direction left-to-right; by similarity)

Literature: PMID:15845397, PMID:14555658

Enzyme classification: EC 1.1.1.286, isocitrate--homoisocitrate dehydrogenase; EC 1.1.1.41, isocitrate dehydrogenase (NAD(+))
Gene Ontology function: GO:0004449 isocitrate dehydrogenase (NAD+) activity
Cross-references: MetaCyc ISOCITRATE-DEHYDROGENASE-NAD%2b-RXN; Reactome R-HSA-70967.6; KEGG R00709
Rhea entry RHEA:23632.
